A KEGG ortholog group

[Pathways]
  Virion - Flavivirus and Alphavirus (map03264)

[Functional classification]
  KEGG Orthology (KO) > Brite Hierarchies > Viral protein families > Viral proteins
  Viral proteins > +ssRNA viruses > Flavivirus

The ortholog described above: Flavivirus structral polyprotein
KEGG ortholog K24570
Symbol: POLY

[References]
  Chu MC et al. Genetic relatedness among structural protein genes of dengue 1 virus strains. J Gen Virol 70 ( Pt 7):1701-12 (1989) PMID:2738579
  Wang S et al. PrM- and cell-binding domains of the dengue virus E protein. J Virol 73:2547-51 (1999) PMID:9971841
